Text mining of the figure suggests these Homo sapiens genes: IL1B, MTOR, MMP1, TIMP2, TIMP3
Text mining of the figure suggests these Mus musculus genes: Apk, Mtor, Mmp12

Caption: Roles of MMPs and TIMPs in the pathogenesis of human inflammatory diseases. Abnormal regulation and expression of MMPs and TIMPs within specific tissues is related to the development of inflammatory-related diseases such as rheumatoid arthritis, osteoarthritis, psoriasis, and chronic obstructive pulmonary disease. At the cellular level, the transcription of MMPs and TIMPs is regulated by growth factors, cytokines, and cell–extracellular matrix (ECM) interactions that can induce the activation of signaling pathways, including phosphoinositide 3-kinase/protein kinase B (PI3K/AKT), mitogen-activated protein kinase (MAPK), nuclear factor kappa-light-chain-enhancer of activated B cells (NF-κB), jun proto-oncogene–fos proto-oncogene/activator protein 1 (Jun-Fos/AP-1), mechanistic target of rapamycin kinase (mTOR), and the janus kinase–signal transducer and activator of transcription (JAK-STAT) pathway. Their abnormal activation may generate tissue breakdown. Some elements of this figure were taken from the Mind the Graph platform, available at www.mindthegraph.com. ↑ Means overexpressed.
Paper: The Roles of Matrix Metalloproteinases and Their Inhibitors in Human Diseases. Griselda A Cabral-Pacheco, et al. Int J Mol Sci. 2020 Dec;21(24):9739. PMC7767220, F4
Pathway figure: Roles of MMPs and TIMPs in the pathogenesis of human inflammatory diseases
